Organism: Homo sapiens
EC: 3.1.3.1

Reactions catalysed
Pyridoxal 5'-phosphate + Water <= Pyridoxal + Phosphoric acid
Pyridoxine 5'-phosphate + Water => Pyridoxine + Phosphoric acid
Pyridoxamine + Phosphoric acid <= Pyridoxamine 5'-phosphate + Water

Function
This isozyme may play a role in skeletal mineralization.

Enzyme or complex: Alkaline phosphatase, tissue-nonspecific isozyme (ALPL, UniProt P05186)